Text mining of the figure suggests these Homo sapiens genes: ACADM, ACOX1, EHHADH, ACOT12, CROT
Text mining of the figure suggests these Mus musculus genes: Acadm, Acox1, Ehhadh, Acot12, Crot

Caption: Alterations of proteins involved in peroxisomal and mitochondrial fatty acid β‐oxidation in the kidney of the Ndufs4 KO mice. Proteins involved in these pathways are illustrated, with green indicating upregulation and red indicating downregulation. Proteins involved in the β‐oxidation of fatty acids in both organelles, as well as the transport of fatty acids between organelles, are underexpressed in Ndufs4 KO mice. Medium‐chain fatty acids that enter the mitochondrion are utilised in fatty acid synthesis, rather than undergoing β‐oxidation. ACSF2 indicates medium‐chain acyl‐CoA ligase; ACOT8, acyl‐coenzyme A thioesterase 8; ACOT12, acetyl‐coenzyme A thioesterase 12; ACOX1; peroxisomal acyl‐coenzyme A oxidase 1; ACOX2; peroxisomal acyl‐coenzyme A oxidase 2; CPT1, carnitine O‐palmitoyl transferase 1; CROT, peroxisomal carnitine O‐octanoyltransferase; EHHADH; peroxisomal bifunctional enzyme
Paper: Tissue‐Specific Regulation of Fatty Acid Metabolism in a Mouse Model of Isolated Complex I Deficiency. Sibonelo Glen Khumalo, et al. Proteomics. 2025 Jun 01;25(13). PMC12246773, F4
Pathway figure: Alterations of proteins involved in peroxisomal and mitochondrial fatty acid B‐oxidation in the kidney of the Ndufs4 KO mice
